GPD1 (Homo sapiens): relations recorded in PathBank
Pathway Commons derived these pairs by rule from the database's reactions. Any PMIDs belong to those reactions, and may not test the pair.

GPD1 catalyses a step that follows the step catalysed by ALDOA [PMID 2649152, 3355497, 3943520, 6696436, 7717389, 7772607 and 2 more]; ALDOB [PMID 805723, 2469152, 2649152, 2996495, 3355497, 3943520 and 16 more]; HSD17B3; LDHA; MDH1; TPI1 [PMID 999838, 3943520, 6434534, 7772607, 8571957, 16460752 and 2 more]; UGDH.
GPD1 catalyses a step that precedes the step catalysed by ALDOA; ALDOB [PMID 2996495, 6284103, 6298387, 6765112, 7772607, 11385633 and 1 more]; BST1; ENPP1; LDHA; NADK; TPI1.